# type 4 fimbrial biogenesis protein PilV (pilV, PA4551)

Organism: Pseudomonas aeruginosa PAO1
Location: Unknown
General function: type IV pilus biogenesis, type IV pilus-dependent motility, pilus assembly, type IV pilus-dependent motility